Pathway figure: Role CRP on the innate immune system and tumor progression
Paper: The Basic Characteristics of the Pentraxin Family and Their Functions in Tumor Progression. Zeyu Wang, et al. Front Immunol. 2020;11:1757. PMC7461825, F1
Candidate Homo sapiens genes, from OCR of the figure and alias matching: CRP, PTEN, MTOR

Caption: The role CRP on the innate immune system and tumor progression. The Fcγ receptor is expressed on the cell surface of immunocyte and multiple myeloma cells. CRP binds to Fcγ receptor to promote inflammation and tumor progression. The downstream pathways of this receptor in tumors include the PI3K/AKT/mTOR pathway, the ERK/NF-κB pathway and the p38/MAPK pathway. CRP regulates the expression of osteolytic cytokines in myeloma cells through p38 MAPK-Twist signaling.
